Organism: Homo sapiens

Regulation collected from pathway and interaction resources:
1. ACVR1 (Activin receptor type-1) acts on [this gene product] [HPRD, PhosphoPoint; PMID 12651901]
2. ACVR1B (Activin receptor type-1B) acts on [this gene product] [CellCall, HPRD, PhosphoPoint; PMID 12651901]
3. ACVR2A (Activin receptor type-2A) acts on [this gene product] [CellCall, HPRD, PhosphoPoint; PMID 12651901]
4. ACVR2B (Activin receptor type-2B) acts on [this gene product] [CellCall, HPRD, PhosphoPoint; PMID 12651901]
5. Signalling regulators without a cited paper, each inhibits [this gene product]: FST [CellChatDB-cofactors, Wang]

Intercellular roles and location: ecm, ligand, ligand regulator, secreted

Target: INHBC
Identifier: P55103
Protein name: Inhibin beta C chain